Organism: Vibrionales
Source: RegPrecise 3
Regulator type: Transcription factor
Genomes: Vibrio vulnificus CMCP6 (2 genes); Vibrio parahaemolyticus RIMD 2210633 (4 genes); Vibrio cholerae O1 biovar eltor str. N16961 (2 genes); Photobacterium profundum SS9 (1 genes); Vibrio splendidus LGP32 (4 genes); Vibrio harveyi ATCC BAA-1116 (2 genes)
Most common sites: AACTGATTAGGGATT-(9)-AACTGTGCCTGTAGA, CACTGTTCAGCGAAA-(9)-AATTGTCCTGCTTTT, AACTGTTTACCTATT-(9)-AACTGTATCAGTGAA, AACTGTTCAGCCGTT-(9)-AACTGTACTGACTTT, ATCTGTTATAGGTTT-(9)-GTCTGTACCTACTTC, ATCTGTTCTATTTTT-(9)-AACTGTTCTAGTTCT

Regulated gene orthologs, most conserved first:
- COG0348 (Polyferredoxin): 5 of 6 genomes (VV1_1038, VP3052, PBPRA3588, VS_3138, VIBHAR_00402)
- PF01654 (Cytochrome d ubiquinol oxidase subunit I (EC 1.10.3.-)): 3 of 6 genomes (VPA1137, VCA0872, VS_1690)
- PF02322 (Cytochrome d ubiquinol oxidase subunit II (EC 1.10.3.-)): 3 of 6 genomes (VPA1138, VCA0873, VS_1689)

Regulog: YdcR - Vibrionales
Regulator family: GntR/MocR
